Pathway figure: Ugonin J Inhibits EMT and Migration in Prostate Cancer by Suppressing ADAM9 Expression
Paper: Ugonin J Inhibits EMT and Migration in Prostate Cancer by Suppressing ADAM9 Expression. Jo-Yu Lin, et al. Oncol Res. 2026;34(3). PMC12963682, F8
Possible Homo sapiens genes, matched automatically to the figure's text: ADAM9, CDH1, CDH2, CTNNB1

Caption: Schematic diagram summarizing the mechanism by which Ugonin J inhibits PCa migration and invasion. Ugonin J inhibits migration and invasion in PCa cells. Ugonin J restricts EMT, migration, and invasion by inhibiting the expression of ADAM9 through suppression of the PI3K, Akt and NF-κB pathways. (P) indicate phosphorylation; (↑) and (↓) indicate upregulation and downregulation, respectively. Illustration created with BioRender.com
